Relations of Homo sapiens PIK3AP1 in Comparative Toxicogenomics Database, through Pathway Commons
Gene-to-gene relations here were derived automatically, often by joining two papers through a shared chemical. They need not mean that one gene acts on the other.

PIK3AP1 has its expression controlled by IFNA1 [PMID 20370541]; IFNA13 [PMID 20370541]; NOG [PMID 27188386].
PIK3AP1 is affected by 17beta-hydroxy-5alpha-androstan-3-one [PMID 29581250]; 2-palmitoylglycerol [PMID 37199045]; 4,4'-sulfonyldiphenol [PMID 31601247]; CGP 52608 [PMID 28238834]; Copper [PMID 30911355]; N(alpha)-methyl-L-tryptophan [PMID 31054353]; O-methyleugenol [PMID 32234424]; S-(1,2-dichlorovinyl)-L-cysteine [PMID 35811015]; aflatoxin B1 [PMID 20106945, 30157460]; all-trans-retinoic acid [PMID 20488242, 33167477]; aristolochic acid A [PMID 33212167]; benzo[a]pyrene [PMID 20106945, 21632981, 27901495, 32234424]; bisphenol A [PMID 31601247]; chelator [PMID 30911355]; cyclosporin A [PMID 20106945, 25562108, 27989131]; dicrotophos [PMID 28302478]; dorsomorphin [PMID 27188386]; entinostat [PMID 27188386]; fenfluramine [PMID 22140631]; fulvestrant [PMID 31601247]; lipopolysaccharide [PMID 35811015]; paracetamol [PMID 29067470, 32479839]; phenylmercury acetate [PMID 26272509, 27188386]; quercetin [PMID 21632981]; sunitinib [PMID 31533062].
PIK3AP1 is affected by trichostatin A [PMID 24935251]; tris(2-butoxyethyl) phosphate [PMID 29024780]; urethane [PMID 28818685]; valproic acid [PMID 28001369, 29154799]; zidovudine [PMID 20370541]; zoledronic acid [PMID 24714768].
PIK3AP1 is in a complex with RORA.